MNXR109054: (R)-reticuline:NADP+ oxidoreductase

Reaction: (R)-reticuline (MNXM1699) + NADP(+) (MNXM5) = H(+) (MNXM1) + 1,2-dehydroreticuline (MNXM3351) + NADPH (MNXM738702)
Mass and charge balanced.
Compounds:
- (R)-reticuline (MNXM1699; chebi:58144), C19H24NO4, charge 1, SMILES COC1=CC2=C(C=C1O)[C@@H](CC1=CC(O)=C(OC)C=C1)[NH+](C)CC2
- NADP(+) (MNXM5; chebi:58349), C21H25N7O17P3, charge -3, SMILES NC(=O)C1=CC=C[N+]([C@@H]2O[C@H](COP(=O)([O-])OP(=O)([O-])OC[C@H]3O[C@@H](N4C=NC5=C4N=CN=C5N)[C@H](OP(=O)([O-])[O-])[C@@H]3O)[C@@H](O)[C@H]2O)=C1
- H(+) (MNXM1; mnx:PROTON), H, charge 1, SMILES [H+]
- 1,2-dehydroreticuline (MNXM3351; chebi:18363), C19H22NO4, charge 1, SMILES COC1=CC2=C(C=C1O)C(CC1=CC(O)=C(OC)C=C1)=[N+](C)CC2
- NADPH (MNXM738702; chebi:57783), C21H26N7O17P3, charge -4, SMILES NC(=O)C1=CN([C@@H]2O[C@H](COP(=O)([O-])OP(=O)([O-])OC[C@H]3O[C@@H](N4C=NC5=C4N=CN=C5N)[C@H](OP(=O)([O-])[O-])[C@@H]3O)[C@@H](O)[C@H]2O)C=CC1
EC numbers: 1.5.1.27 (1,2-dehydroreticulinium reductase (NADPH))

The same reaction in each source database:
- KEGG R04695 ((R)-reticuline:NADP+ oxidoreductase): (R)-Reticuline + NADP+ <=> 1,2-Dehydroreticuline + NADPH
- MetaCyc 1.5.1.27-RXN: (R)-reticuline + NADP+ <=> 1,2-dehydroreticuline + NADPH + H+
- Rhea 17569: (R)-reticuline + NADP(+) = 1,2-dehydroreticuline + NADPH + H(+)
- ModelSEED rxn03211 ((R)-reticuline:NADP+ oxidoreductase; 1,2-dehydroreticulinium ion reductase; 1,2-dehydroreticulinium reductase (NADPH); R04695): NADPH + H+ + 1,2-Dehydroreticuline = NADP + (R)-Reticuline
